# Acer1, alkaline ceramidase 1 (Rattus norvegicus)

Lipid-related gene in the LIPID MAPS Proteome Database (LMP013201). Gene ID 301118. UniProt M0R603.

Synonyms: Asah3;
Alternate names: alkaline ceramidase 1; N-acylsphingosine amidohydrolase (alkaline ceramidase) 3;
Map Location: 9q11
KEGG pathways: Metabolic pathways; Sphingolipid metabolism; Sphingosine biosynthesis
Reactome pathways: Metabolism; Metabolism of lipids and lipoproteins; Sphingolipid de novo biosynthesis; Sphingolipid metabolism
GO function: dihydroceramidase activity (IEA)
GO process: cellular response to calcium ion (IEA); ceramide catabolic process (IEA); keratinocyte differentiation (IEA); regulation of lipid metabolic process (IEA); response to alkaline pH (IEA); sphingosine biosynthetic process (IEA)
GO component: endoplasmic reticulum (IEA); integral component of membrane (IEA)
Domains: Ceramidase